Pathway figure: IL-33/ST2 immunobiology in coronary artery disease: A systematic review and meta-analysis
Paper: IL-33/ST2 immunobiology in coronary artery disease: A systematic review and meta-analysis. Renli Liu, et al. Front Cardiovasc Med. 2022;9:990007. PMC9630943, F3
Automatic matches of the figure's words to Homo sapiens gene names (unchecked): TLR4, IRAK1, IRAK4, TRAF6, IL33, MYD88, SIGIRR

Caption: IL-33/ST2 axis. IL-33 is normally localized in the cell nucleus. The full-length (fl) IL-33 protein is released in the endoplasmic reticulum-Golgi independent but ATP-dependent pathway during cell damage or necrosis. The flIL-33 is then cleaved by inflammatory proteases into a form with increased activity. A heterodimeric receptor complex is formed by IL-33 and ST2L with IL-1R accessory protein (IL-1RAcP) The complex activates the downstream MyD88 pathway, and then activates NF-κB, AP-1, PGC-1α, and HIF-1α to promote gene, protein, and lipid synthesis as well as cellular metabolism. A single IL-1-associated receptor SIGIRR negatively regulates the IL-33/ST2 axis. NF-κB and AP-1 are involved in the pathogenesis of various diseases by promoting inflammatory responses and inhibiting apoptosis. Activation of P38 can promote PGC-1α, OXPHOS, and mitochondrial fission and fusion; it can also lead to the activation of HIF-1α and enhancement of glycolysis. mTORC1 can also enhance HIF-1α expression and glycolysis enhancement in monocytes/macrophages.
